4,5-dichlorocatechol degradation

Organisms with evidence: Pseudomonas sp. P51, Pseudomonas knackmussii, Paraburkholderia phenoliruptrix, Cupriavidus pinatubonensis JMP134, Sphingobium indicum, Corynebacterium glutamicum ATCC 13032, Rhizobium sp. MTP-10005, Rhodococcus jostii RHA1, Rhodococcus opacus, Sphingobium chlorophenolicum, Hydrogenophaga intermedia
Source: MetaCyc
The source copy stores no step order; order and directions below are inferred from shared metabolites.

Identifier: PWY-6093
Pathway class: Chlorocatechol Degradation
Expected taxonomic range: Bacteria
Key reactions: 3,4-dichlorocatechol 1,2-dioxygenase

Reactions in order:
1. 4,5-dichlorobenzene-1,2-diol + oxygen => 2 H+ + 2,3-dichloro-cis,cis-muconate (EC 1.13.11.M6; RXN-9884)
   enzyme: 3,4-dichlorocatechol 1,2-dioxygenase, gene not recorded (protein chlorocatechol 1,2-dioxygenase subunit)
   enzyme: 3,4-dichlorocatechol 1,2-dioxygenase [Pseudomonas sp. P51], encoded by tcbC (P27098)
2. 2,3-dichloro-cis,cis-muconate + H+ <=> 2-chloro-2-(2-chloro-5-oxofuran-2-yl)acetate (EC 5.5.1.7; RXN-9886)
   enzyme: 2,3-dichloro-cis,cis-muconate cycloisomerase, gene not recorded (protein chloromuconate cycloisomerase subunit)
   enzyme: 2,3-dichloro-cis,cis-muconate dehalogenase [Pseudomonas sp. P51], encoded by tcbD (P27099)
3. 2-chloro-2-(2-chloro-5-oxofuran-2-yl)acetate => 5-chloro-trans-dienelactone + chloride + H+ (RXN-17092; spontaneous)
4. 5-chloro-trans-dienelactone + H2O => 5-chloromaleylacetate + H+ (EC 3.1.1.45; RXN-9887)
   enzyme: 5-chloro-trans-dienelactone hydrolase [Pseudomonas sp. P51], encoded by tcbE (P27100)
   enzyme: 5-chloro-trans-dienelactone hydrolase [Pseudomonas knackmussii], encoded by clcD (P0A115)
5. 5-chloromaleylacetate + NAD(P)H + H+ => 5-chloro-3-oxoadipate + NAD(P)+ (EC 1.3.1.32; RXN-9885)
   enzyme: 5-chloromaleylacetate reductase [Pseudomonas sp. P51], encoded by tcbF (P27101)
6. 5-chloro-3-oxoadipate => 2-maleylacetate + chloride + H+ (RXN-18362; spontaneous)
7. 2-maleylacetate + NAD(P)H + H+ => 3-oxoadipate + NAD(P)+ (EC 1.3.1.32; MALEYLACETATE-REDUCTASE-RXN)
   enzyme: maleylacetate reductase, encoded by pnpE (C1I208)
   enzyme: maleylacetate reductase [Burkholderia phenoliruptrix], encoded by tftE (Q45072)
   enzyme: 2-maleylacetate reductase [Ralstonia eutropha], encoded by tcpD (Q471H8)
   enzyme: maleylacetate reductase [Sphingobium japonicum], encoded by linF (SJA_C2-04820)
   enzyme: 2-maleylacetate reductase, encoded by clcE
   enzyme: maleylacetate reductase [Pseudomonas knackmussii], encoded by clcE (O30847)
   enzyme: maleylacetate reductase [Ralstonia eutropha], encoded by tfdFI (Reut_D6463)
   enzyme: maleylacetate reductase [Corynebacterium glutamicum], encoded by Cgl1159 (Q8NR93), Cgl3057 (Q8NL91)
   enzyme: maleylacetate reductase [Rhizobium sp. MTP-10005], encoded by graC (A1IIX4)
   enzyme: maleylacetate reductase [Rhodococcus jostii], encoded by tsdD (Q0SFL7)
   enzyme: maleylacetate reductase [Rhodococcus opacus], encoded by macA (O84992)
   enzyme: 2-maleylacetate reductase [Pseudomonas sp. P51], encoded by tcbF (P27101)
   enzyme: maleylacetate reductase [Sphingobium chlorophenolicum], encoded by pcpE (Q8KN40)
   enzyme: 2-maleylacetate reductase [Hydrogenophaga intermedia], encoded by MAR

Genes (18): tcbC, tcbD, tcbE, clcD, tcbF, pnpE, tftE, tcpD, linF, clcE, tfdFI, Cgl1159, graC, tsdD, macA, pcpE, Cgl3057, MAR
